Pathway figure: Consensus Molecular Subtypes (CMS) Classification: a progress towards Subtype-Driven treatments in colorectal cancer
Paper: Consensus Molecular Subtypes (CMS) Classification: a progress towards Subtype-Driven treatments in colorectal cancer. Akshay Kantha, et al. World J Surg Oncol. 2026;24(NA). PMC12763931, F2
Text mining of the figure suggests these Homo sapiens genes: EGFR, RALGDS, TIAM1, MTOR, CCND1, RHOA, RHO

Caption: Illustrating the pathways in CMS1 and the drugs available to treat with targets
